MetaCyc pathway: tetrapyrrole biosynthesis I (from glutamate)

8 reactions in ModelSEED biochemistry, ordered through shared intermediates.

1. rxn00029 | 5-aminolevulinate hydro-lyase (adding 5-aminolevulinate and cyclizing; porphobilinogen-forming) | 2 5-Aminolevulinate => 2 H2O + H+ + Porphobilinogen | EC 4.2.1.24
2. rxn00060 | porphobilinogen:(4-[2-carboxyethyl]-3-[carboxymethyl]pyrrol-2-yl)methyltransferase (hydrolysing) | H2O + 4 Porphobilinogen => 4 NH3 + Hydroxymethylbilane | EC 2.5.1.61, 4.3.1.8
3. rxn02264 | Hydroxymethylbilane hydro-lyase(cyclizing) | Hydroxymethylbilane <=> H2O + UroporphyrinogenIII | EC 4.2.1.75
4. rxn01629 | (S)-4-Amino-5-oxopentanoate 4,5-aminomutase | 5-Aminolevulinate <=> L-Glutamate1-semialdehyde | EC 5.4.3.8; dG'0 1.6 +/- 0.2 kcal/mol (eQuilibrator)
5. rxn19846 | glutamyl-tRNA reductase | NADP + L-Glutamate1-semialdehyde + GLT-tRNAs <=> NADPH + 2 H+ + Charged-GLT-tRNAs | EC 1.2.1.70
6. rxn19824 | glutamic acid translase | ATP + L-Glutamate + GLT-tRNAs <=> PPi + AMP + H+ + Charged-GLT-tRNAs | EC 6.1.1.17
7. rxn47732 | unnamed reaction | ATP + L-Glutamate + GLT-tRNAs <=> PPi + AMP | EC 6.1.1.17
8. rxn47856 | unnamed reaction | NADP + L-Glutamate1-semialdehyde + GLT-tRNAs <=> NADPH + H+ | EC 1.2.1.70

Classes: Tetrapyrrole Biosynthesis; Heme b Biosynthesis; Heme Biosynthesis; Adenosylcobalamin de novo Biosynthesis; Adenosylcobamide Biosynthesis; Cobamide de novo Biosynthesis; Cobamide Biosynthesis; Porphyrin Compound Biosynthesis; Vitamin Biosynthesis; Cofactor, Prosthetic Group, Electron Carrier, and Vitamin Biosynthesis

Contained in: superpathay of heme b biosynthesis from glutamate; adenosylcobalamin biosynthesis II (aerobic); adenosylcobalamin biosynthesis I (anaerobic)